Possible Homo sapiens genes, matched automatically to the figure's text: TNF, TRADD, FADD, MLKL

Caption: Signalling pathway of programmed necrosis in hearing loss. When a ligand binds to tumour necrosis factor receptor (TNFR), a combination of TNFR‐associated death domain (TRADD) and receptor‐interacting protein (RIP) 1 increases the level of RIP3 and induces self‐ and transphosphorylation, which is followed by the oligomerization of phosphorylated RIP3. Active RIP3 catalyses the phosphorylation of the mixed lineage kinase domain‐like protein (MLKL), thus resulting in the formation of MLKL oligomers and in translocation to the plasma membrane. Through the reversal mechanism, specific phosphatidylinositol phosphates are combined that lead to plasma membrane permeability and eventually cell necrosis
Paper: Programmed cell death pathways in hearing loss: A review of apoptosis, autophagy and programmed necrosis. Junhao Wu, et al. Cell Prolif. 2020;53(11):e12915. PMC7653260, F4
Pathway figure: Signalling pathway of programmed necrosis in hearing loss
